glutathione synthase (eukaryotic) (EC 6.3.2.3): catalytic mechanism

Glutathione synthase is a homodimeric enzyme that catalyses the conversion of gamma-L-glutamyl-L-cysteine and glycine to phosphate and glutathione in the presence of ATP. This is the second step in glutathione biosynthesis and in humans, defects in this enzyme are inherited in an autosomal recessive way and are the cause of severe metabolic acidosis, 5-oxoprolinuria, and increased rate of haemolysis and defective function of the central nervous system. This entry represents the eukaryotic glutathione synthase, which includes human, yeast, plant and trypanosoma proteins.
Reference protein: Glutathione synthetase, GSS (P48637) of Homo sapiens (Human)
Reaction: L-gamma-glutamyl-L-cysteinate(1-) (CHEBI:58173) + ATP(4-) (CHEBI:30616) + glycine zwitterion (CHEBI:57305) => ADP(3-) (CHEBI:456216) + glutathionate(1-) (CHEBI:57925) + hydron (CHEBI:15378) + hydrogenphosphate (CHEBI:43474)

Mechanism proposal 1 (rating 3 of 3): Although this protein shares very little similarity to the prokaryotic enzyme (MACiE 199), the reaction is thought to proceed in a similar manner with two successive transfer reactions. Firstly, it transfers the gamma-phosphate group of ATP to the C-terminal carboxylate of the second substrate, gamma-glutamylcysteine, to form an acylphosphate intermediate. Secondly, it transfers the acyl group from the intermediate to the amine group of the third substrate, glycine, to form a tetrahedral carbon inermediate, which dissociates into the product GSH, releasing inorganic phosphate and ADP.
Step 1. 
References: Three-dimensional Structure of the Glutathione Synthetase from Escherichia coli B at 2·0 Å Resolution (PMID:8445637); Molecular basis of glutathione synthetase deficiency and a rare gene permutation event (PMID:10369661); Function of Conserved Residues of Human Glutathione Synthetase (PMID:14990577); Large conformational changes in the catalytic cycle of glutathione synthase. (PMID:12467574); Valine 44 and valine 45 of human glutathione synthetase are key for subunit stability and negative cooperativity (PMID:21683691); Aspartate 458 of human glutathione synthetase is important for cooperativity and active site structure (PMID:21771585); Site Directed Mutagenesis of Schizosaccharomyces pombe Glutathione Synthetase Produces an Enzyme with Homoglutathione Synthetase Activity (PMID:23091597); The Role of Strong Electrostatic Interactions at the Dimer Interface of Human Glutathione Synthetase (PMID:25070563); Mutations in the glutathione synthetase gene cause 5–oxoprolinuria (PMID:8896573); The role of the glycine triad in human glutathione synthetase (PMID:20800579); Reaction Mechanism of Glutathione Synthetase from Arabidopsis thaliana: SITE-DIRECTED MUTAGENESIS OF ACTIVE SITE RESIDUES (PMID:17452339); Kinetic Mechanism of Glutathione Synthetase from Arabidopsis thaliana (PMID:15302873)

Catalytic residues:
- Gly369 (Gly369 in PDB 2hgs chain A, CATH 3.30.1490.50), main-N: electrostatic stabiliser
- Ser151 (Ser151 in PDB 2hgs chain A, CATH 3.30.470.20), main-N: electrostatic stabiliser
- Arg125 (Arg125 in PDB 2hgs chain A, CATH 3.30.470.20): electrostatic stabiliser
- Glu144 (Glu144 in PDB 2hgs chain A, CATH 3.30.470.20): metal ligand
- Asn146 (Asn146 in PDB 2hgs chain A, CATH 3.30.470.20): metal ligand
- Arg450 (Arg450 in PDB 2hgs chain A, CATH 3.30.470.20): electrostatic stabiliser
- Glu368 (Glu368 in PDB 2hgs chain A, CATH 3.30.1490.50): metal ligand
- Lys305 (Lys305 in PDB 2hgs chain A, CATH 1.10.1080.10): electrostatic stabiliser
- Lys364 (Lys364 in PDB 2hgs chain A, CATH 3.30.1490.50): electrostatic stabiliser
